Nectin-4 promotes osteosarcoma progression and metastasis through activating PI3K/AKT/NFKB signaling by down-regulation of miR-520c-3p
Nectin-4 promotes osteosarcoma progression and metastasis through activating PI3K/AKT/NF-κB signaling by down-regulation of miR-520c-3p. Yongheng Liu, et al. Cancer Cell Int. 2022;22:252. PMC9367085, F8

A proposed schematic model: the Nectin-4 regulates EMT via PI3K/AKT/NF-κB signal pathway mediated by miR-520c-3p

Text mining of the figure suggests these Homo sapiens genes: PIK3CA, PIK3CB, PIK3CD, PIK3CG, PIK3R3, PIK3R4, PIK3R5, PIK3R6, PIK3R1, PIK3R2, AKT1, RELA, SYT1, GORASP1, WNK1, NECTIN4, TJP1
